A compound

## Properties
Formula: C5H9NO4
Exact mass: 147.0532
Mol weight: 147.13

## Reactions
L-Cysteine + 2-Oxoglutarate <=> Mercaptopyruvate + this compound (R00896, EC 2.6.1.1)
gamma-Amino-gamma-cyanobutanoate + 2 H2O <=> this compound + Ammonia (R01887, EC 3.5.5.1)

## Pathways
Cyanoamino acid metabolism (map00460)
Metabolic pathways (map01100)

This compound is Glutamate.
KEGG compound C00302
Also called: Glutaminic acid; 2-Aminoglutaric acid

## Comment
D-Glutamate
L-Glutamate
Same as: D04341

## Cross-references
CAS: 617-65-2
PubChem: 3596
ChEBI: 18237
J-GLOBAL: J44.437E
